Riboflavin biosynthesis in Methylobacillus flagellatus (strain ATCC 51484 / DSM 6875 / VKM B-1610 / KT)

Class: Cofactor biosynthesis

Sub-pathway: riboflavin from 2-hydroxy-3-oxobutyl phosphate and 5-amino-6-(D-ribitylamino)uracil
Step 1 of 2: 6,7-dimethyl-8-ribityllumazine synthase, gene ribH (Mfla_0492), UniProt Q1H425, EC 2.5.1.78
  (2S)-2-hydroxy-3-oxobutyl phosphate + 5-amino-6-(D-ribitylamino)uracil = 6,7-dimethyl-8-(1-D-ribityl)lumazine + phosphate + 2 H2O + H(+) [RHEA:26152]
  Evidence for the pathway: by sequence model
